RHEA:31635: gellan tetrasaccharide unsaturated glucuronosyl hydrolase

Enzyme classification: EC 3.2.1.179, gellan tetrasaccharide unsaturated glucuronosyl hydrolase
Equation: beta-D-Delta(4)-GlcA-(1->4)-beta-D-Glc-(1->4)-alpha-L-Rha-(1->3)-D-Glc + H2O = beta-D-Glc-(1->4)-alpha-L-Rha-(1->3)-D-Glc + 5-dehydro-4-deoxy-D-glucuronate
Left side:
- beta-D-Delta(4)-GlcA-(1->4)-beta-D-Glc-(1->4)-alpha-L-Rha-(1->3)-D-Glc [β-D-Δ4-GlcpA-(1→4)-β-D-Glcp-(1→4)-α-L-Rhap-(1→3)-D-Glcp(1−)]: CHEBI:134390; formula C24H37O20, charge -1; SMILES C[C@@H]1O[C@@H](O[C@H]2[C@H](O)[C@@H](CO)OC(O)[C@@H]2O)[C@H](O)[C@H](O)[C@H]1O[C@@H]1O[C@H](CO)[C@@H](O[C@@H]2OC(C(=O)[O-])=C[C@H](O)[C@H]2O)[C@H](O)[C@H]1O
- H2O [water]: CHEBI:15377; formula H2O, charge 0; SMILES O
Right side:
- beta-D-Glc-(1->4)-alpha-L-Rha-(1->3)-D-Glc [β-D-Glcp-(1→4)-α-L-Rhap-(1→3)-D-Glcp]: CHEBI:134389; formula C18H32O15, charge 0; SMILES C[C@@H]1O[C@@H](O[C@H]2[C@H](O)[C@@H](CO)OC(O)[C@@H]2O)[C@H](O)[C@H](O)[C@H]1O[C@@H]1O[C@H](CO)[C@@H](O)[C@H](O)[C@H]1O
- 5-dehydro-4-deoxy-D-glucuronate: CHEBI:17117; formula C6H7O6, charge -1; SMILES O=C[C@H](O)[C@@H](O)CC(=O)C(=O)[O-]
Reaction SMILES (left to right): C[C@@H]1O[C@@H](O[C@H]2[C@H](O)[C@@H](CO)OC(O)[C@@H]2O)[C@H](O)[C@H](O)[C@H]1O[C@@H]1O[C@H](CO)[C@@H](O[C@@H]2OC(C(=O)[O-])=C[C@H](O)[C@H]2O)[C@H](O)[C@H]1O.[H]O[H]>>C[C@@H]1O[C@@H](O[C@H]2[C@H](O)[C@@H](CO)OC(O)[C@@H]2O)[C@H](O)[C@H](O)[C@H]1O[C@@H]1O[C@H](CO)[C@@H](O)[C@H](O)[C@H]1O.[H]C(=O)[C@H](O)[C@@H](O)CC(=O)C(=O)[O-]
Status: approved, chemically balanced.
Cross-references: MetaCyc RXN-12270; KEGG R09831

Enzymes curated in Swiss-Prot (1 proteins, 1 organisms):
- Bacillus sp. (strain GL1): ugl, Unsaturated glucuronyl hydrolase (Q9RC92; experimental; PMID:10441389, PMID:21147778)

Literature: PMID:16630576, PMID:21147778, PMID:10441389, PMID:15148314
